Isotetradecanoyllipoteichoic acid (n=24), linked, unsubstituted (cpd15751) in ModelSEED biochemistry

formula C115H224O135P24, charge -24, mass 4508.0

Formed in:
- 24 CDPglycerol + Diglucosyl-1,2 diisotetradecanoylglycerol <=> 24 CMP + 24 H+ + Isotetradecanoyllipoteichoic acid (n=24), linked, unsubstituted (rxn10294, EC 2.7.8.12)
Consumed in:
- 0.004866 Palmitoyllipoteichoic acid (n=24), linked, unsubstituted + 0.001122 Myristoyllipoteichoic acid (n=24), linked, unsubstituted + 0.001761 Stearoyllipoteichoic acid (n=24), linked, unsubstituted + 0.003687 Isoheptadecanoyllipoteichoic acid (n=24), linked, unsubstituted + 0.008667 Anteisoheptadecanoyllipoteichoic acid (n=24), linked, unsubstituted + 0.0005365 Isotetradecanoyllipoteichoic acid (n=24), linked, unsubstituted + 0.009356 Isopentadecanoyllipoteichoic acid (n=24), linked, unsubstituted + 0.01585 Anteisopentadecanoyllipoteichoic acid (n=24), linked, unsubstituted + 0.002264 Isohexadecanoyllipoteichoic acid (n=24), linked, unsubstituted + 0.002269 Palmitoyllipoteichoic acid (n=24), linked, glucose substituted + 0.0005201 Myristoyllipoteichoic acid (n=24), linked, glucose substituted + 0.0008257 Stearoyllipoteichoic acid (n=24), linked, glucose substituted + 0.001724 Isoheptadecanoyllipoteichoic acid (n=24), linked, glucose substituted + 0.004053 Anteisoheptadecanoyllipoteichoic acid (n=24), linked, glucose substituted + 0.0002488 Isotetradecanoyllipoteichoic acid (n=24), linked, glucose substituted + 0.00435 Isopentadecanoyllipoteichoic acid (n=24), linked, glucose substituted + 0.00737 Anteisopentadecanoyllipoteichoic acid (n=24), linked, glucose substituted + 0.001056 Isohexadecanoyllipoteichoic acid (n=24), linked, glucose substituted + 0.002032 Palmitoyllipoteichoic acid (n=24), linked, N-acetyl-D-glucosamine + 0.0004655 Myristoyllipoteichoic acid (n=24), linked, N-acetyl-D-glucosamine + 0.0007401 Stearoyllipoteichoic acid (n=24), linked, N-acetyl-D-glucosamine + 0.001545 Isoheptadecanoyllipoteichoic acid (n=24), linked, N-acetyl-D-glucosamine + 0.003631 Anteisoheptadecanoyllipoteichoic acid (n=24), linked, N-acetyl-D-glucosamine + 0.0002227 Isotetradecanoyllipoteichoic acid (n=24), linked, N-acetyl-D-glucosamine + 0.003895 Isopentadecanoyllipoteichoic acid (n=24), linked, N-acetyl-D-glucosamine + 0.006599 Anteisopentadecanoyllipoteichoic acid (n=24), linked, N-acetyl-D-glucosamine + 0.0009457 Isohexadecanoyllipoteichoic acid (n=24), linked, N-acetyl-D-glucosamine + 0.006441 Palmitoyllipoteichoic acid (n=24), linked, D-alanine substituted + 0.00148 Myristoyllipoteichoic acid (n=24), linked, D-alanine substituted + 0.002339 Stearoyllipoteichoic acid (n=24), linked, D-alanine substituted + 0.004889 Isoheptadecanoyllipoteichoic acid (n=24), linked, D-alanine substituted + 0.01149 Anteisoheptadecanoyllipoteichoic acid (n=24), linked, D-alanine substituted + 0.0007078 Isotetradecanoyllipoteichoic acid (n=24), linked, D-alanine substituted + 0.01236 Isopentadecanoyllipoteichoic acid (n=24), linked, D-alanine substituted + 0.02094 Anteisopentadecanoyllipoteichoic acid (n=24), linked, D-alanine substituted + 0.002997 Isohexadecanoyllipoteichoic acid (n=24), linked, D-alanine substituted <=> Lipoteichoic acid content (rxn10200)
- 24 UDP-glucose + Isotetradecanoyllipoteichoic acid (n=24), linked, unsubstituted <=> 24 UDP + 24 H+ + Isotetradecanoyllipoteichoic acid (n=24), linked, glucose substituted (rxn10303, EC 2.4.1.52)
- 24 UDP-N-acetylglucosamine + Isotetradecanoyllipoteichoic acid (n=24), linked, unsubstituted <=> 24 UDP + 24 H+ + Isotetradecanoyllipoteichoic acid (n=24), linked, N-acetyl-D-glucosamine (rxn10312, EC 2.7.8.-)
- 24 ATP + 24 D-Alanine + Isotetradecanoyllipoteichoic acid (n=24), linked, unsubstituted <=> 24 PPi + 24 AMP + 24 H+ + Isotetradecanoyllipoteichoic acid (n=24), linked, D-alanine substituted (rxn10321)
- 5.44e-05 Isoheptadecanoyllipoteichoic acid (n=24), linked, unsubstituted + 5.55e-05 Isotetradecanoyllipoteichoic acid (n=24), linked, unsubstituted + 5.51e-05 Isopentadecanoyllipoteichoic acid (n=24), linked, unsubstituted + 5.48e-05 Isohexadecanoyllipoteichoic acid (n=24), linked, unsubstituted <=> Isobranched, unsubstituted lipoteichoic acid (rxn12472)